Cldn11
Organism: Mus musculus
Protein name: Claudin-11

Ligands in cell-cell communication lists:
1. Cldn11 (Claudin-11): listed by Baccin 2020, CellChatDB v2, NicheNet v1; CLDN signalling; cell-cell contact; KEGG: mmu04514; membrane ligand; curators' verdict: correct
2. Csf1 (Macrophage colony-stimulating factor 1): listed by NicheNet v1; predicted